RHEA:75095: oxalate(out) + 2 chloride(in) = oxalate(in) + 2 chloride(out)

Left side:
- oxalate [oxalate(2−)] (outside): CHEBI:30623; formula C2O4, charge -2; SMILES O=C([O-])C(=O)[O-]
- 2 x chloride (inside): CHEBI:17996; formula Cl, charge -1; SMILES [Cl-]
Right side:
- oxalate [oxalate(2−)] (inside): CHEBI:30623; formula C2O4, charge -2; SMILES O=C([O-])C(=O)[O-]
- 2 x chloride (outside): CHEBI:17996; formula Cl, charge -1; SMILES [Cl-]
Reaction SMILES (left to right): O=C([O-])C(=O)[O-].[Cl-].[Cl-]>>O=C([O-])C(=O)[O-].[Cl-].[Cl-]
Status: approved, transport across a membrane, chemically balanced.

Enzymes curated in Swiss-Prot (7 proteins, 7 organisms):
- Homo sapiens (Human): SLC26A2, Sulfate transporter (P50443; experimental; PMID:20219950)
- Mus musculus (Mouse): Slc26a2, Sulfate transporter (Q62273; experimental; PMID:20219950, PMID:22190686)
- Bos taurus (Bovine): SLC26A2, Sulfate transporter (Q9BEG8; by similarity)
- Bubalus bubalis (Domestic water buffalo): SLC26A2, Sulfate transporter (Q69DJ1; by similarity)
- Equus caballus (Horse): SLC26A2, Sulfate transporter (Q65AC2; by similarity)
- Ovis aries (Sheep): SLC26A2, Sulfate transporter (Q9GJY3; by similarity)
- Rattus norvegicus (Rat): Slc26a2, Sulfate transporter (O70531; by similarity)

Literature: PMID:22190686, PMID:20219950
